melatonin receptor type 1A
KEGG ortholog K04285
Symbol: MTNR1A

[Pathways]
Neuroactive ligand-receptor interaction (map04080)
Circadian entrainment (map04713)

[Functional classification]
KEGG Orthology (KO) > Brite Hierarchies > Protein families: signaling and cellular processes > G protein-coupled receptors
G protein-coupled receptors > Rhodopsin family > Others > Melatonin

[Genes in model organisms]
Homo sapiens (human): MTNR1A
Mus musculus (house mouse): Mtnr1a
Rattus norvegicus (rat): Mtnr1a
Danio rerio (zebrafish): mtnr1al, mtnr1c, mtnr1aa, mtnr1ab

[Cross-references]
GO: 0008502
TC: 9.A.14.1.3

[References]
Reppert SM et al. Cloning and characterization of a mammalian melatonin receptor that mediates reproductive and circadian responses. Neuron 13:1177-85 (1994) PMID:7946354
